Organism: Mus musculus

Receptors in cell-cell communication lists:
[this ligand]: listed by CellChatDB v2; PCDH signalling; cell-cell contact; PMID 35253643, 32694982

Ligand: Pcdha8